Pathway figure: Metabolite Profiling of Dioscorea (Yam) Leaves to Identify Bioactive Compounds Reveals Their Potential as Renewable Resources
Paper: Metabolite Profiling of Dioscorea (Yam) Leaves to Identify Bioactive Compounds Reveals Their Potential as Renewable Resources. Min-Ji Kim, et al. Plants (Basel). 2021 Aug;10(8):1751. PMC8399132, F2

Caption: Schematic diagram of primary and secondary metabolic pathways and relative metabolite contents in DAN and DUN leaves harvested in June, July, and August. The pathway was sourced from the KEGG database (http://www.genome.jp/kegg/ accessed on 1 August 2021) and modified. The colored squares (blue-to-red) represent fold changes normalized using the average peak area of each species according to the growth stage.
